Caption: Model figure for the standard care (no primary care testing) pathway (GP = general practitioner; TWW = two week wait; MDT = multi-disciplinary team). Patients with suspected breast cancer enter the model at the GP arrivals point (depicted as a green arrow pointing towards the ‘GP’ activity). Individual patients are then tracked through the model. The yellow box captures the activities of the breast cancer clinic (i.e. initial assessment; mammogram; ultrasound and biopsy), which each depend the availability of rooms and staff. Patients are required to wait in the activity queues until such a time as an available room and required staff members are available. At the end of each scheduled clinic, any patients left in the clinic activity queues are routed back around to the ‘Clinic returns’ activity and will be required to attend a future clinic to finish their course of diagnostics. Once an individual’s clinic activities have been completed, the patient receives a diagnosis of cancer or no cancer, and exits the model at the associated exit point
Paper: An exploratory assessment of the impact of a novel risk assessment test on breast cancer clinic waiting times and workflow: a discrete event simulation model. Alison F. Smith, et al. BMC Health Serv Res. 2022;22:1301. PMC9617530, F1
Pathway figure: An exploratory assessment of the impact of a novel risk assessment test on breast cancer clinic waiting times and workflow: a discrete event simulation model
